Caption: Lignin metabolic pathway of DF3-3 to be further verified
Paper: Genomics analysis and degradation characteristics of lignin by Streptomyces thermocarboxydus strain DF3-3. Fangyun Tan, et al. Biotechnol Biofuels Bioprod. 2022;15:78. PMC9277890, F6
Pathway figure: Genomics analysis and degradation characteristics of lignin by Streptomyces thermocarboxydus strain DF3-3
